ITGA9-ITGB1-ADAM1 complex
Mammalia, CORUM

Alpha9-beta1-ADAM interactions may have a broad significance in many biological and pathological processes such as fertilization, development, and tissue remodeling.

Synonyms: integrin complex
Functions: protein binding
Purification: affinity chromatography technologies
Reference: PMID 11882657

Subunits (3):
- ITGB1: Integrin beta-1
- Adam1a: Disintegrin and metalloproteinase domain-containing protein 1a
- ITGA9: Integrin alpha-9
